Type: synthetic organic

Targets:
- cyclin dependent kinase 2 [CDK2] (inhibitor, inhibition; pIC50 7.2; human)
- cyclin dependent kinase 2 [CDK2] (inhibitor, inhibition; pIC50 8.1; human)

Ligand: gatsuciclib